BPH1 (SGD:S000000628)
GO-CAM causal activity model. Organism: Saccharomyces cerevisiae S288C.

Annotated activities:
- BPH1 acts in fungal-type cell wall organization [mutant phenotype: PMID 15296494]
- BPH1 acts in intracellular protein transport [mutant phenotype: PMID 15296494]
- BPH1 acts in response to pH [mutant phenotype: PMID 9509574]
Other statements:
- BPH1 (located in cytosol) [direct assay: PMID 15296494]
- BPH1 (located in fungal-type vacuole membrane) [high throughput direct assay: PMID 26928762]
- BPH1 (located in mitochondrion) [high throughput direct assay: PMID 16823961]